Organism: Mus musculus

Ligands in cell-cell communication lists:
11-cis-Retinol: listed by MEBOCOST; metabolite nuclear receptor

Receptor: Nr2f2
Protein name: COUP transcription factor 2